integration host factor beta subunit (himD, PA3161)

Organism: Pseudomonas aeruginosa PAO1
Location: Cytoplasmic
General function: DNA metabolic process, RNA metabolic process, cellular protein metabolic process, regulation of transcription, DNA-templated, DNA recombination
Specific function: DNA binding

Gene Ontology:
Component: chromosome
Function: DNA binding
Process: DNA metabolic process; RNA metabolic process; cellular protein metabolic process; regulation of transcription, DNA-templated; DNA recombination